Relations of Homo sapiens ZNF575 in Comparative Toxicogenomics Database, through Pathway Commons
Pathway Commons computed the links between genes from records about chemicals. Many just mean that two genes share a chemical or a treatment in the cited papers.

ZNF575 has its expression controlled by PPARA [PMID 19710929].
ZNF575 is affected by (R)-pantothenic acid [PMID 19397697]; CGP 52608 [PMID 28238834]; N(alpha)-methyl-L-tryptophan [PMID 31054353]; Resveratrol [PMID 23557933]; aflatoxin B1 [PMID 22100608]; benzo[a]pyrene [PMID 27901495]; butanal [PMID 26079696]; cisplatin [PMID 27392435]; copper(II) sulfate [PMID 19549813]; pirinixic acid [PMID 19710929]; sodium arsenite [PMID 24570342].
ZNF575 is in a complex with RORA.